Organism: Rhodospirillum centenum (strain ATCC 51521 / SW)

Sub-pathway: L-valine from pyruvate
Step 2 of 4: Ketol-acid reductoisomerase (NADP(+)), gene ilvC (RC1_1973), UniProt B6ITR6, EC 1.1.1.86
  (2R)-2,3-dihydroxy-3-methylbutanoate + NADP(+) = (2S)-2-acetolactate + NADPH + H(+) [RHEA:22068]
  (2R,3R)-2,3-dihydroxy-3-methylpentanoate + NADP(+) = (S)-2-ethyl-2-hydroxy-3-oxobutanoate + NADPH + H(+) [RHEA:13493]
  Cofactors: Mg(2+)
  Evidence for the pathway: by sequence model

Pathway: L-valine biosynthesis (amino-acid biosynthesis) in Rhodospirillum centenum (strain ATCC 51521 / SW).
